Organism: Pseudomonas aeruginosa PAO1
Source: PAMDB

Reactions of these enzymes among the pathway's metabolites
1. dCDP + Adenosine triphosphate => Adenosine diphosphate + dCTP + ADP; enzyme: Nucleoside diphosphate kinase (ndk)
2. Uridine 5'-diphosphate + Adenosine triphosphate => Uridine triphosphate + Adenosine diphosphate + ADP; enzyme: Nucleoside diphosphate kinase (ndk)
3. Dihydrofolic acid + 5-Thymidylic acid => 5,10-Methylene-THF + dUMP; enzyme: Thymidylate synthase (thyA)
4. Uridine 5'-monophosphate + Adenosine triphosphate => Adenosine diphosphate + Uridine 5'-diphosphate + ADP; enzyme: Uridylate kinase (pyrH)

Proteins
Anaerobic ribonucleoside-triphosphate reductase (nrdD, PA1920); Aspartate carbamoyltransferase catalytic chain (pyrB, PA0402); CTP synthase (pyrG, PA3637); Carbamoyl-phosphate synthase large chain (carB, PA4756); Carbamoyl-phosphate synthase small chain (carA, PA4758); Cytidylate kinase (cmk, PA3163); Cytosine deaminase (codA, PA0437); DNA polymerase I (polA, PA5493); DNA polymerase II (polB, PA1886); DNA polymerase III subunit alpha (dnaE, PA3640); DNA polymerase III subunit beta (dnaN, PA0002); DNA polymerase III subunit chi (holC, PA3832); DNA polymerase III subunit delta (holA, PA3989); DNA polymerase III subunit delta' (holB, PA2961); DNA polymerase III subunit epsilon (dnaQ, PA1816); DNA polymerase III subunit tau (dnaX, PA1532); DNA polymerase IV (dinB, PA0923); DNA-directed RNA polymerase subunit alpha (rpoA, PA4238); DNA-directed RNA polymerase subunit beta (rpoB, PA4270); DNA-directed RNA polymerase beta* chain (rpoC, PA4269); DNA-directed RNA polymerase subunit omega (rpoZ, PA5337); Deoxyuridine 5'-triphosphate nucleotidohydrolase (dut, PA5321); Dihydroorotase (pyrC, PA3527); Dihydroorotate dehydrogenase (pyrD, PA3050); Multifunctional protein surE (surE, PA3625); NADP-dependent L-serine/L-allo-threonine dehydrogenase ydfG (ydfG, PA4907); Nucleoside diphosphate kinase (ndk, PA3807); Orotate phosphoribosyltransferase (pyrE, PA5331); Orotidine 5'-phosphate decarboxylase (pyrF, PA2876); Polyribonucleotide nucleotidyltransferase (pnp, PA4740); Protein mazG (mazG, PA0935); Ribonucleoside-diphosphate reductase 1 subunit alpha (nrdA, PA1156); Ribonucleoside-diphosphate reductase 1 subunit beta (nrdB, PA1155); Thioredoxin reductase (trxB, PA2616); Thymidylate kinase (tmk, PA2962); Thymidylate synthase (thyA, PA0342); Uracil phosphoribosyltransferase (upp, PA4646); Uridylate kinase (pyrH, PA3654)

Metabolites
4,5-Dihydroorotic acid; 5,10-Methylene-THF; 5-Methylcytosine; 5-Thymidylic acid; ADP; Adenosine monophosphate; Adenosine triphosphate; Aminoacetone; Ammonia; Ammonium; CDP; Carbamic acid; Carbamoylphosphate; Carbon dioxide; Cytidine; Cytidine monophosphate; Cytidine triphosphate; Cytosine; Deoxycytidine; Deoxyuridine; Deoxyuridine triphosphate; Dihydrofolic acid; FMNH; Fe3+; Flavin Mononucleotide; Guanosine triphosphate; Hydrogen carbonate; Hydrogen ion; Hydroquinone; Iron; L-2-Amino-3-oxobutanoic acid; L-Allothreonine; L-Aspartic acid; L-Glutamate; L-Glutamine; Magnesium; Malonic semialdehyde; N-carbamoyl-L-aspartate; NAD; NADH; NADP; NADPH; Orotic acid; Orotidylic acid; Oxygen; Phosphate; Phosphoribosyl pyrophosphate; Potassium; Purine; Pyrophosphate; Quinone; Ribose; Ribose-1-phosphate; Thioredoxin; Thymidine; Thymidine 5'-triphosphate; Thymine; UDP-Glucose; Ubiquinol-1; Ubiquinone-1; Uracil; Urea; Ureidosuccinic acid; Uridine; Uridine 5'-diphosphate; Uridine 5'-monophosphate; Uridine triphosphate; Water; Zinc; beta-Alanine; dCDP; dCMP; dCTP; dGTP; dTDP; dUDP; dUMP

Pathway: Pyrimidine metabolism (PW000942, pae00240)